Mitoferrin-1 (gene SLC25A37, UniProt Q3ZBJ8, BMDBP01937)

Organism: Bos taurus
Type: enzyme
General function: Involved in iron ion binding
Specific function: Mitochondrial iron transporter that specifically mediates iron uptake in developing erythroid cells, thereby playing an essential role in heme biosynthesis. The iron delivered into the mitochondria, presumably as Fe(2+), is then probably delivered to ferrochelatase to catalyze Fe(2+) incorporation into protoprophyrin IX to make heme (By similarity).

Associated metabolites
Iron